Functional roles, each with the reactions it catalyses.

Phytoene synthase (EC 2.5.1.32)
  2 Geranylgeranyl diphosphate => PPi + Prephytoene diphosphate (rxn01489)
  Prephytoene diphosphate <=> PPi + 15-cis-Phytoene (rxn02945)
  Prephytoene diphosphate <=> PPi + Phytoene (rxn05031)

The SEED subsystem above is At3g61080 homolog.
Class: Experimental Subsystems